Organism: Pseudomonas aeruginosa PAO1
Location: Cytoplasmic
General function: regulation of transcription, DNA-templated
Specific function: sequence-specific DNA binding transcription factor activity

Protein: probable transcriptional regulator (PA0708)